Pathway figure: A working model for the role of the GATOR complex in the response to meiotic DSBs
Paper: The GATOR complex regulates an essential response to meiotic double-stranded breaks in Drosophila. Youheng Wei, et al. eLife. 2019;8:e42149. PMC6834368, F9
Possible Homo sapiens genes, matched automatically to the figure's text: CRTC1, TSC1, TSC2

Caption: (A) After ovarian cysts enter meiosis, meiotic DSBs function to activate and/or maintain a GATOR1/TSC dependent pathway to ensure low TORC1 activity in early prophase of meiosis I. Low TORC1 activity promotes the timely repair of meiotic DSBs. Currently, whether meiotic DSBs directly activate the GATOR1/TSC pathway or an alternative pathway that works in concert with, or in parallel to, GATOR1/TSC is not known. (B) Subsequently, the GATOR2 component Mio is required to attenuate the activity of the GATOR1/TSC pathway, thus allowing for increased TORC1 activity and the growth and development of the oocyte in later stages of oogenesis.
